Fsip1 (MGI:MGI:1918563)
Organism: Mus musculus
Type: Gene Ontology causal activity model

Annotated activities:
- Fsip1 has no recorded biological process [no data found: GO_REF:0000015]
- Fsip1 has protein binding; input Akap4 [physical interaction: PMID 12606363]
Other statements:
- Fsip1 (located in motile cilium) [curator inference: PMID 12606363]